Pathway figure: Hippo–YAP1/TAZ pathway in cardiac biology
Paper: Molecular Mechanism of Hippo–YAP1/TAZ Pathway in Heart Development, Disease, and Regeneration. Xiaoqing Chen, et al. Front Physiol. 2020;11:389. PMC7191303, F1
Candidate Homo sapiens genes, from OCR of the figure and alias matching: AMOTL1, FAT4, YAP1, NF2, SAV1, MST1, NRG1, LATS1, LATS2, ERBB4, ARID1A
Candidate Mus musculus genes, from OCR of the figure and alias matching: Amotl1, Fat4, Yap1, Nf2, Sav1, Mst1, Nrg1, Lats1, Lats2, Erbb4, Arid1a

Caption: The Hippo–YAP1/TAZ pathway in cardiac biology. Both YAP1 and TAZ are phosphorylated by core components, including Mst1/2, SAV1, Lats1/2, and MOB1, of the canonical Hippo pathway, and are subsequently degraded or stranded in the cytoplasm. Active YAP1/TAZ translocate to the nucleus, bind to transcriptional partners, and modulate downstream output in cardiac tissue. In addition, the Hippo-YAP1/TAZ pathway is regulated by several upstream pathways and cell-cell junctions. Line arrows indicate activation, whereas connector lines imply inhibition.
